(LAra)1(*)2 (cpd21690) in ModelSEED biochemistry

KEGG G10584

Formed in:
- UDP-L-arabinose <=> UDP + (LAra)1(*)2 (rxn39662)
Consumed in:
- H2O + (LAra)1(*)2 <=> C11476 (rxn39650)